BLOC-2 (biogenesis of lysosome-related organelles complex 2)
Organism: Mus musculus
Source: CORUM 5.0

Subunits:
- Hps3
- Hps5
- Hps6